Reaction: Acetyl-CoA + Succinyl-CoA <-> Coenzyme A + 3-Oxoadipyl-CoA (SABIO-RK)
Pathways: Benzoate degradation; Metabolic pathways; Microbial metabolism in diverse environments; Phenylalanine metabolism
KEGG Reaction: R00829
MetaNetX Reaction: MNXR94967
Rhea Reaction: 19484
MetaCyc Reaction: RXN-3641

Pseudomonas sp.: 3-oxoadipyl-CoA thiolase (EC 2.3.1.174), pcaF (Q8VPF1). Source: Degradation of aromatics and chloroaromatics by Pseudomonas sp. strain B13: purification and characterization of 3-oxoadipate:succinyl-coenzyme A (CoA) transferase and 3-oxoadipyl-CoA thiolase (PMID 11741862).
  - Coenzyme A + 3-Oxoadipyl-CoA => Succinyl-CoA + Acetyl-CoA; pH 8; Km(Coenzyme A) 1e-05 M, concentration(unknown compound) 0.02 to 0.2 mg/ml, kcat 7.833 s^-1, concentration(Coenzyme A) 0 to 0.0002 M, Km(3-Oxoadipyl-CoA) 0.00015 M